Gamma-hexachlorocyclohexane degradation in Sphingobium indicum (strain DSM 16413 / CCM 7287 / MTCC 6362 / UT26 / NBRC 101211 / UT26S) (Sphingobium japonicum)

Class: Xenobiotic degradation

Member: Gamma-hexachlorocyclohexane dehydrochlorinase, gene linA (SJA_C1-18560), UniProt P51697, EC 4.5.1.-
  gamma-hexachlorocyclohexane = (3R,4S,5S,6R)-pentachlorocyclohexene + chloride + H(+) [RHEA:45480] PMID:11099497
  (3R,4S,5S,6R)-pentachlorocyclohexene = (3R,6R)-1,3,4,6-tetrachlorocyclohexa-1,4-diene + chloride + H(+) [RHEA:12152] PMID:11099497
  Location: Periplasm
  Evidence for the pathway: experimental (PMID:7686793)
Member: Haloalkane dehalogenase, gene linB (SJA_C1-19590), UniProt D4Z2G1, EC 3.8.1.5
  1-haloalkane + H2O = a halide anion + a primary alcohol + H(+) [RHEA:19081] PMID:10100638, PMID:9293022
  (3R,6R)-1,3,4,6-tetrachlorocyclohexa-1,4-diene + 2 H2O = 2,5-dichlorocyclohexa-2,5-dien-1,4-diol + 2 chloride + 2 H(+) [RHEA:11944] PMID:7691794
  Regulation: Competitively inhibited by the key pollutants 1,2-dichloroethane (1,2-DCE) and 1,2-dichloropropane (1,2-DCP).
  Location: Periplasm
  Evidence for the pathway: curator inference (PMID:7691794)
Member: 2,5-dichloro-2,5-cyclohexadiene-1,4-diol dehydrogenase, gene linC (SJA_C1-05590), UniProt D4YYG1, EC 1.1.1.-
  2,5-dichlorocyclohexa-2,5-dien-1,4-diol + NAD(+) = 2,5-dichlorohydroquinone + NADH + H(+) [RHEA:15741] PMID:7515041
  Evidence for the pathway: experimental (PMID:7515041)
Member: 2,5-dichlorohydroquinone reductive dechlorinase, gene linD (SJA_P1-01390), UniProt D4Z909, EC 2.5.1.-
  2,5-dichlorohydroquinone + 2 glutathione = chlorohydroquinone + glutathione disulfide + chloride + H(+) [RHEA:53012] PMID:9515900
  chlorohydroquinone + 2 glutathione = hydroquinone + glutathione disulfide + chloride + H(+) [RHEA:53016] PMID:9515900
  Function: Catalyzes the degradation of 2,5-dichlorohydroquinone (2,5-DCHQ) into hydroquinone (HQ) via chlorohydroquinone (CHQ). Is involved in the degradation pathway that allows S.japonicum UT26 to grow on gamma-hexachlorocyclohexane (gamma-HCH or lindane) as the sole source of carbon and energy. However, the conversion of CHQ to HQ by LinD does not seem to be essential for this degradation pathway, because the conversion rate of CHQ to HQ is much lower than that of 2,5-DCHQ to CHQ. CHQ is more efficiently degraded by LinE in strain UT26.
  Evidence for the pathway: curator inference (PMID:9515900)
Member: Chlorohydroquinone/hydroquinone 1,2-dioxygenase, gene linE (SJA_P1-01430), UniProt Q9WXE6, EC 1.13.11.66
  hydroquinone + O2 = (2E,4Z)-4-hydroxy-6-oxohexa-2,4-dienoate + H(+) [RHEA:34163] PMID:10542173
  chlorohydroquinone + O2 = 5-chlorocarbonyl-4-hydroxy-penta-2,4-dienoate + H(+) [RHEA:16761] PMID:10542173
  Cofactors: Fe(2+)
  Function: Cleaves aromatic rings with two hydroxyl groups at para positions with consumption of O(2). Catalyzes the cleavage of chlorohydroquinone (CHQ), as part of the gamma-hexachlorocyclohexane (gamma-HCH or lindane) degradation pathway, producing 5-chlorocarbonyl-4-hydroxy-penta-2,4-dienoate as an intermediate product that can react with water yielding maleylacetate. This degradation pathway allows S.japonicum UT26 to grow on gamma-HCH as the sole source of carbon and energy. Can also use hydroquinone (HQ) as substrate, leading to gamma-hydroxymuconic semialdehyde. Is not able to convert catechol, contrary to meta-cleavage dioxygenases.
  Evidence for the pathway: curator inference (PMID:10542173)
Member: Maleylacetate reductase, gene linF (SJA_C2-04820), UniProt Q5W9E3, EC 1.3.1.-
  3-oxoadipate + NAD(+) = maleylacetate + NADH + H(+) [RHEA:16981] PMID:15659662
  Function: Catalyzes the NADH-dependent reduction of maleylacetate to beta-ketoadipate, a step in the degradation of gamma-hexachlorocyclohexane (gamma-HCH or lindane). Has an essential role in this assimilation pathway that allows S.japonicum UT26 to grow on gamma-HCH as the sole source of carbon and energy.
  Evidence for the pathway: experimental (PMID:15659662)
